Organism: Enterobacter sp. (strain 638)

Sub-pathway: oxaloacetate from (S)-malate (quinone route)
Step 1 of 1: Probable malate:quinone oxidoreductase, gene mqo (Ent638_2788), UniProt A4WCM3, EC 1.1.5.4
  (S)-malate + a quinone = a quinol + oxaloacetate [RHEA:46012]
  Cofactors: FAD
  Evidence for the pathway: by sequence model

Sub-pathway: succinate from succinyl-CoA (ligase route)
Step 1 of 1: Succinate--CoA ligase [ADP-forming] subunit beta, gene sucC (Ent638_1228), UniProt A4W879, EC 6.2.1.5
  succinyl-CoA + ADP + phosphate => succinate + ATP + CoA [RHEA:17661]
  succinyl-CoA + GDP + phosphate => GTP + succinate + CoA [RHEA:22120]
  Cofactors: Mg(2+)
  Function: Succinyl-CoA synthetase functions in the citric acid cycle (TCA), coupling the hydrolysis of succinyl-CoA to the synthesis of either ATP or GTP and thus represents the only step of substrate-level phosphorylation in the TCA. The beta subunit provides nucleotide specificity of the enzyme and binds the substrate succinate, while the binding sites for coenzyme A and phosphate are found in the alpha subunit.
  Evidence for the pathway: by sequence model

Pathway: tricarboxylic acid cycle (carbohydrate metabolism) in Enterobacter sp. (strain 638).
